Reaction: Diacylglycerol pyrophosphate (yeast specific) (MNXM11354) + 100 H2O (WATER) = Phosphatidate (yeast specific) (MNXM2554) + 100 phosphate (MNXM9)
Not balanced or not checked.
Compounds:
- Diacylglycerol pyrophosphate (yeast specific) (MNXM11354; biggM:dagpy_SC)
- H2O (WATER; mnx:WATER), H2O, charge 0, SMILES [H]O[H]
- Phosphatidate (yeast specific) (MNXM2554; biggM:pa_SC)
- phosphate (MNXM9; chebi:43474), HO4P, charge -2, SMILES [H]OP(=O)([O-])[O-]

The same reaction in each source database:
- BiGG: H+ + Phosphate + 0.01 Phosphatidate  yeast specific C3540H6544O800P100 = H2O H2O + 0.01 Diacylglycerol pyrophosphate  yeast specific C3540H6544O1100P200

Names: Lipid phosphate phosphatase (yeast specific)

Source identifiers: BiGG LPP_SC
MetaNetX MNXR143197
